Pathway: phosphatidylethanolamine biosynthesis
Organism: Burkholderia pseudomallei (strain K96243)

Class: Phospholipid metabolism

Sub-pathway: phosphatidylethanolamine from CDP-diacylglycerol
Step 2 of 2: Phosphatidylserine decarboxylase proenzyme, gene psd (BPSL1199), UniProt Q63VP5, EC 4.1.1.65
  a 1,2-diacyl-sn-glycero-3-phospho-L-serine + H(+) = a 1,2-diacyl-sn-glycero-3-phosphoethanolamine + CO2 [RHEA:20828]
  Cofactors: pyruvate
  Location: Cell membrane; Peripheral membrane protein
  Function: Catalyzes the formation of phosphatidylethanolamine (PtdEtn) from phosphatidylserine (PtdSer).
  Evidence for the pathway: by sequence model
